Reaction: H2O + N-Carbamoyl-beta-aminoisobutyrate <-> CO2 + NH3 + 3-Aminoisobutanoate (SABIO-RK)

Rattus norvegicus: beta-ureidopropionase (EC 3.5.1.6), Upb1 (Q03248). Source: Enzymatic decarbamylation of carbamyl beta-alanine and carbamyl beta-aminoisobutyric acid (PMID 13538975).
  - H2O + N-Carbamoyl-beta-aminoisobutyrate => 3-Aminoisobutanoate + CO2 + NH3; tissue liver; rate law Michaelis-Menten; pH 7, 38 °C; Km(N-Carbamoyl-beta-aminoisobutyrate) 0.001 M, concentration(N-Carbamoyl-beta-aminoisobutyrate) 0 to 0.02 M
Rattus norvegicus: beta-ureidopropionase (EC 3.5.1.6), Upb1 (Q03248). Source: Purification and properties of beta-ureidopropionase from the rat liver (PMID 3678231).
  - N-Carbamoyl-beta-aminoisobutyrate + H2O => 3-Aminoisobutanoate + NH3 + CO2; tissue liver; rate law Hill Cooperativity; pH 7, 37 °C; concentration(N-Carbamoyl-beta-aminoisobutyrate) 0.0001 to 0.001 M, S_half(N-Carbamoyl-beta-aminoisobutyrate) 0.00023 M, specific enz. activity 2.467e-05 ± 4.167e-06 mol s^-1 g^-1, Hill coefficient(N-Carbamoyl-beta-aminoisobutyrate) 2